UMP biosynthesis via de novo pathway in Prochlorococcus marinus (strain MIT 9301)

Class: Pyrimidine metabolism

Sub-pathway: (S)-dihydroorotate from bicarbonate
Step 2 of 3: Aspartate carbamoyltransferase catalytic subunit, gene pyrB (P9301_02551), UniProt A3PAV3, EC 2.1.3.2
  carbamoyl phosphate + L-aspartate = N-carbamoyl-L-aspartate + phosphate + H(+) [RHEA:20013]
  Evidence for the pathway: by sequence model

Sub-pathway: UMP from orotate
Step 2 of 2: Orotidine 5'-phosphate decarboxylase, gene pyrF (P9301_15141), UniProt A3PEG2, EC 4.1.1.23
  orotidine 5'-phosphate + H(+) = UMP + CO2 [RHEA:11596]
  Function: Catalyzes the decarboxylation of orotidine 5'-monophosphate (OMP) to uridine 5'-monophosphate (UMP).
  Evidence for the pathway: by sequence model
